Organism: Kocuria rhizophila (strain ATCC 9341 / DSM 348 / NBRC 103217 / DC2201)

Member: Acyl carrier protein, gene acpP (KRH_10770), UniProt B2GFZ6
  Location: Cytoplasm
  Function: Carrier of the growing fatty acid chain in fatty acid biosynthesis.
  Evidence for the pathway: by sequence model
Member: Beta-ketoacyl-[acyl-carrier-protein] synthase III, gene fabH (KRH_10780), UniProt B2GFZ7, EC 2.3.1.180
  malonyl-[ACP] + acetyl-CoA + H(+) = 3-oxobutanoyl-[ACP] + CO2 + CoA [RHEA:12080]
  Location: Cytoplasm
  Evidence for the pathway: by sequence model

Pathway: fatty acid biosynthesis (lipid metabolism) in Kocuria rhizophila (strain ATCC 9341 / DSM 348 / NBRC 103217 / DC2201).
